Drug: Oxazepam (JAN/USP/INN)
KEGG drug D00464
Also called: Serax (TN)

Properties
Formula: C15H11ClN2O2
Exact mass: 286.0509
Mol weight: 286.71

Efficacy
Minor tranquilizer

Pathways of the targets
Neuroactive ligand-receptor interaction (hsa04080)
GABAergic synapse (hsa04727)

Class
Neuropsychiatric agent
DG01914  Anxiolytics, benzodiazepine derivatives

Classification
Anatomical Therapeutic Chemical (ATC) classification > N NERVOUS SYSTEM > N05 PSYCHOLEPTICS > N05B ANXIOLYTICS > N05BA Benzodiazepine derivatives > N05BA04 Oxazepam
USP drug classification > Anxiolytics > Benzodiazepines > Oxazepam
Drug groups > Neuropsychiatric agent > DG01914  Anxiolytics, benzodiazepine derivatives
Target-based classification of drugs > Ion channels > Ligand-gated ion channels > GABA (ionotropic) > GABR
Narcotics and psychotropics in Japan [br08308.html] > Psychotropics by Cabinet order Article 3 (78 substances)

Comment
Benzodiazepine derivative
Same as: C07359
ATC code: N05BA04
Product: D00464<US>

Cross-references
CAS: 604-75-1
PubChem: 7847530
LigandBox: D00464
NIKKAJI: J3.308A
